CATHEPSIN D – MANY FUNCTIONS OF ONE ASPARTIC PROTEASE
CATHEPSIN D – MANY FUNCTIONS OF ONE ASPARTIC PROTEASE. Petr Benes, et al. Crit Rev Oncol Hematol. ;68(1):12-28. PMC2635020, F2

CD is synthesized in rough endoplasmic reticulum (ER) as preprocathepsin D. In ER/Golgi pathway, signal peptide sequence is cleaved off and procathepsin D (pCD) is glycosylated at asparagine residues. Subsequently, procathepsin D is targeted to intracellular vesicular structures (lysosomes, endosomes). Upon entering these acidic compartments, the cleavage of propeptide (AP) results in a single chain intermediate enzymatically active form. Further proteolytic processing yields the mature CD which is composed of linked heavy and light chains [–]. Enzymatically inactive pCD is secreted by cancer cells into extracellular space []. It was proposed that pCD can be converted in acidic extracellular milieu to enzymatically active pseudocathepsin D (form that retains residues 27–44 of the propeptide) by autocatalytic processing []. Pseudocathepsin D can be hypothetically processed by other proteases to single chain CD or further to mature two-chain CD. In tumors, active forms of CD can also be released from necrotic cells. The existence of particular active CD forms in extracellular space of solid tumors in vivo is therefore assumed but has never been directly evidenced.

Automatic matches of the figure's words to Homo sapiens gene names (unchecked): DCLK1, ADGRL1, CLU, AKR1C4, GZMB, POLR3K, CTSA, CTSB, CTSC, CTSD, CTSE, CTSF, CTSG, CTSH, CTSK, CTSL, CTSO, CTSS, CTSV, CTSW, CTSZ
